Reaction: Thymidine <-> Thymidine (SABIO-RK)

Homo sapiens:
  - Thymidine => Thymidine; rate law Michaelis-Menten; recombinant; pH 7.5, 20 °C; Km(Thymidine) 2.12e-05 ± 6.3e-06 M, concentration(Thymidine) 0 to 0.001 M
Sus scrofa: enzyme. Source: High-affinity, equilibrative nucleoside transporter of pig kidney cell line (PK-15) (PMID 1379470).
  - Thymidine => Thymidine; tissue PK-15 cell; 25 °C; Vmax 1.63e-06 ± 5e-08 M s^-1, Km(Thymidine) 0.000108 ± 1.1e-05 M